One subsystem of Published model iCR744, a genome-scale metabolic model of an organism that the file does not name: 4 reactions and 7 genes.
The model file names no subsystems; reactions are grouped by the subsystem or pathway that their identifiers have in BiGG, VMH, KEGG or MetaCyc, so a group may be only a fragment of its pathway.

1. phosphoglycerate dehydrogenase, EC 1.1.1.95
   3pg + nad -> 3php + h + nadh  (cytoplasm)
   Genes: Rfer_1248 or Rfer_1867

2. phosphoserine transaminase, EC 2.6.1.52
   3php + glu-L -> akg + pser-L  (cytoplasm)
   Genes: Rfer_1570

3. phosphoserine phosphatase (L-serine), EC 3.1.3.3
   h2o + pser-L -> pi + ser-L  (cytoplasm)
   Genes: Rfer_1329

4. L-serine deaminase, EC 4.3.1.15, 4.3.1.17, 4.3.1.19
   ser-L -> nh4 + pyr  (cytoplasm)
   Genes: Rfer_0344 or Rfer_1084 or Rfer_2475

Subsystem: Glycine and Serine Metabolism